Analysis tools and their enhanced functions in SysPTM2.0
SysPTM 2.0: an updated systematic resource for post-translational modification. Jing Li, et al. Database (Oxford). 2014;2014:bau025. PMC3975108, F3

Analysis tools and their enhanced functions in SysPTM2.0. (A) Exploration of ERBB signaling pathway regulated by phosphorylation and acetylation in both individual and combinatorial manners. PTMs on pathways are colored by mapping user-queried proteins into the KEGG reference pathways. Each color indicates a specified PTM type, e.g. purple denotes phosphorylation, orange denotes acetylation, green box indicates the presence of multiple modifications in one protein; (B) PTMPhylog searching result of human H31 protein (P68431). ECRs calculated by Rate4Sites are represented with red background, and EC-PTMs are colored with blue background; (C) PTM cluster result of human H31 (P68431) calculated from PTMCluster. The known PTM site clusters can be queried by either keywords or protein sequences at PTMCluster. User can also upload or define PTM sites to calculate site clusters in a real-time manner. Protein domains are shown in gray and site clusters are shown by yellow. PTM sites contained in the cluster are marked in the upper and lower sides of the protein box (upper: PTM sites from SysPTM-A, lower: PTM sites from SysPTM-B); (D) The top 20 enriched GO terms identified by PTMGO using human proteome acetylation data in (). The top enriched GO terms were identified by the elim algorithm. Rectangles indicate the most significant terms. Color represents the relative significance, ranging from dark red (most significant) to bright yellow (least significant). The GO identifier is displayed for each node.
